Ortholog: L-aspartate-L-methionine ligase
KEGG ortholog K27344
Symbol: ldmS
EC: 6.3.2.-
